EC 1.3.1.43, arogenate dehydrogenase (SABIO-RK enzyme)
Other names: L-arogenate:NAD+ oxidoreductase (decarboxylating); arogenic dehydrogenase (ambiguous); cyclohexadienyl dehydrogenase; pretyrosine dehydrogenase (ambiguous); L-arogenate:NAD+ oxidoreductase
Class: Oxidoreductases > Acting on the CH-CH group of donors > With NAD(+) or NADP(+) as acceptor

Reactions measured:
- NAD+ + L-Arogenate <-> NADH + H+ + L-Tyrosine + CO2
- NADP+ + L-Arogenate <-> H+ + L-Tyrosine + NADPH + CO2
- NAD+ + Prephenate <-> NADH + H+ + CO2 + 3-(4-Hydroxyphenyl)pyruvate
- NADP+ + Prephenate <-> H+ + NADPH + CO2 + 3-(4-Hydroxyphenyl)pyruvate